MNXR168494: reaction in the MetaNetX namespace

Reaction: CDP-choline + 1,2-di-(9Z-octadecenoyl)-glycerol = CMP + 1,2-di-(9Z-octadecenoyl)-sn-glycero-3-phosphocholine + H(+)
Mass and charge balanced.

The same reaction in each source database:
- Rhea 44288: 1,2-di-(9Z-octadecenoyl)-glycerol + CDP-choline = 1,2-di-(9Z-octadecenoyl)-sn-glycero-3-phosphocholine + CMP + H(+)
